# LldR regulon

Organism: Pelobacter propionicus DSM 2379
Source: RegPrecise 3
Regulator type: Transcription factor
Regulation mode: repressor
Size: 6 genes in 4 operons
Method: comparative genomics reconstruction; positions are relative to the first gene's start codon

Regulated operons:
Operon lldR
  Site: ATGTGGTATTACAAGTT at -158 (score 4.7)
  lldR (Ppro_2670): Lactate-responsive regulator LldR, GntR family
Operon lldG-lldEF
  Sites: AATTGGTAATACCAGAT at -144 (score 4.9); ATGTGGTCATACCATCT at 0 (score 4.7)
  lldG (Ppro_3136): L-lactate dehydrogenase, hypothetical protein subunit LldG
  lldEF (Ppro_3135): L-lactate dehydrogenase, Fe-S oxidoreductase subunit LldE / L-lactate dehydrogenase, Iron-sulfur cluster-binding subunit LldF
Operon lldP
  Sites: AAGTGGTAAGACCTTCG at -322 (score 3.8); AATTGGTAATGCAAGTT at -65 (score 4.8)
  lldP (Ppro_2735): L-lactate permease
Operon glcD-glcF
  Site: AATTGGTAATACAACTA at -114 (score 5.4)
  glcD (Ppro_2540): Predicted glycolate dehydrogenase, 2-subunit type (EC 1.1.99.14), iron-sulfur subunit GlcD
  glcF (Ppro_2541): Predicted glycolate dehydrogenase, 2-subunit type (EC 1.1.99.14), iron-sulfur subunit GlcF

Biological process: Lactate utilization
Effector: L-lactate
Regulator family: GntR/Others
Regulator locus tag: Ppro_2670
Regulog: LldR - Desulfuromonadales
